monolignol biosynthesis (part 3 of 3)

Organisms with evidence: Zea mays, Populus trichocarpa, Arabidopsis thaliana, Nicotiana tabacum
Source: PlantCyc 17.0

Reaction steps (part 3 of 3):
13. coniferaldehyde + NADPH + H+ <=> coniferyl alcohol + NADP+ (EC 1.1.1.195, 1.1.1.194; RXN-2602)
   enzyme: Coniferyl-alcohol dehydrogenase [Nicotiana attenuata], encoded by JQ004402.1, JN997447.1; evidence: PMID 22645069. Note: Silencing two CINNAMYL ALCOHOL DEHYDROGENASE (CAD) genes (JN997447.1, JQ004402.1) in Nicotiana attenuata produced plants (ir-CAD) with thin, red-pigmented stems, low CAD and sinapyl alcohol dehydrogenase activity, low lignin contents, and rubbery, structurally unstable stems when grown in the glasshouse (GH). However, when planted into their native desert habitat, ir-CAD plants produced robust stems that survived wind storms as well as the wild-type plants. Despite efficient silencing of NaCAD transcripts and enzymatic activity, field-grown ir-CAD plants had delayed and restricted spread of red stem pigmentation, a color change reflecting blocked lignification by CAD silencing, and attained wild-type-comparable total lignin contents. The rubbery GH phenotype was largely restored when field-grown ir-CAD plants were protected from wind, herbivore attack, and ultraviolet B exposure and grown in restricted rooting volumes; conversely, it was lost when ir-CAD plants were experimentally exposed to wind, ultraviolet B, and grown in large pots in growth chambers. Transcript and liquid chromatography-electrospray ionization-time-of-flight analysis revealed that these environmental stresses enhanced the accumulation of various phenylpropanoids in stems of field-grown plants; gas chromatography-mass spectrometry and nuclear magnetic resonance analysis revealed that the lignin of field-grown ir-CAD plants had GH-grown comparable levels of sinapaldehyde and syringaldehyde cross-linked into their lignins. Additionally, field-grown ir-CAD plants had short, thick stems with normal xylem element traits, which collectively enabled field-grown ir-CAD plants to compensate for the structural deficiencies associated with CAD silencing.
   enzyme: Cynnamyl-alcohol dehydrogenase [Sorghum bicolor], encoded by Sb04g005950.1; evidence: PMID 19087955, 19363091. Note: In angiosperms, cinnamyl alcohol dehydrogenase (CAD) is encoded by a multigene family consisting of members thought to have distinct roles in different stages of plant development. Analysis of the recently released sorghum genome revealed the existence of 14 CAD-like genes at seven genomic locations. Sorghum CAD2/Bmr6 is the predominant CAD involved in lignification based on the phylogenetic relationship with CADs from other species and genetic evidence showing that a set of three allelic brown midrib (bmr) lignin mutants contained mutations in this gene. The impact of the mutations on the structure of the protein was assessed using molecular modeling based on X-ray crystallography data of the closely related Arabidopsis CAD5. The modeling revealed unique changes in structure consistent with the observed phenotypes of the mutants. Bmr6 is expressed in sorghum internodes, and display enzymatic activity towards monolignol substrates. bmr6 affects phenylpropanoid metabolism, resulting in reduced lignin concentrations and altered lignin composition in sorghum. In summary, Bmr6 encodes the major CAD protein involved in lignin synthesis in sorghum, and the bmr6 mutant is a null allele.
   enzyme: coniferyl alcohol dehydrogenase [Arabidopsis thaliana], encoded by AtCAD5 (AT4G34230); evidence: PMID 14745009, 1643282
   enzyme: Cynnamyl-alcohol dehydrogenase [Eriobotrya japonica], encoded by EF685346.1; evidence: PMID 18273642. Note: The ripening fruit of two loquat (Eriobotrya japonica Lindl.) cultivars with different levels of lignin accumulation provide an intriguing example of lignification in flesh tissue. Increase in firmness as a result of lignification in ripening red-fleshed Luoyangqing (LYQ) fruit was confirmed, whereas white-fleshed Baisha (BS) fruit softened without lignification. Six cDNAs associated with the lignification pathway, were cloned from flesh tissue of LYQ fruit. Expression profiles of the six corresponding genes differed greatly in different tissues, and during fruit development and ripening in both LYQ and BS cultivars. Cinnamyl alcohol dehydrogenase (CAD) and peroxidase (POD) enzyme activities and the expression of EjCAD1 and EjPOD genes were most closely associated temporally with lignification of loquat flesh tissue. Levels of EjCAD1 transcripts were particularly aligned with changes in lignification during ripening as modified either by ethylene treatment or low temperature conditioning. In addition, EjCAD1 expression was stimulated by low temperature and may contribute to low temperature injury in the fruit.
   enzyme: cinnamyl-alcohol dehydrogenase [Arabidopsis thaliana], encoded by AT4G37990; evidence: PMID 11038530. Note: The Arabidopsis enzyme (encoded by ELI3-2, At4G37990) was expressed in E. coli. The recombinant enzyme was assayed in vitro. The best substrate was 2-methoxybenzaldehyde, followed by 3-methoxybenzaldehyde, salicylaldehyde, and benzaldehyde. Low but measurable activity was detected for cinnamaldehyde, 4-coumaraldehyde, coniferaldehyde, and sinapaldehyde. Despite of sequence similarity with mannitol dehydrogenase, the Arabidopsis enzyme had no activity towards mannitol. The enzyme had an absolute requirement for NADPH as cofactor; NADH could not substitute for NADPH.
   enzyme: cinnamyl-alcohol dehydrogenase [Arabidopsis thaliana], encoded by AT2G21890, AT2G21730; evidence: PMID 14745009. Note: Has low cinnamyl alcohol dehydrogenase (CAD) activity, compared to AtCAD4 and AtCAD5.
   enzyme: cinnamyl alcohol dehydrogenase, putative, expressed [Oryza sativa], encoded by LOC_Os02g09490; evidence: PMID 16443696, 21912859. Note: Cinnamyl alcohol dehydrogenase (CAD) catalyzes the last step of monolignol biosynthesis. The rice genome contains 12 CAD-like genes, and whereas the proteins encoded by OsCAD2 and OsCAD7 are known to function in monolignol biosynthesis, the degree to which these enzymes contribute to this process and the involvement of the enzymes encoded by the remaining ten genes is unclear. Among the OsCAD genes analyzed, OsCAD2, an enzyme belonging to the bona fide CAD phylogenetic group, was the most abundantly expressed gene in the uppermost internode, and was expressed at levels that were more than seven times greater than those of the second most abundantly expressed gene, OsCAD1. Promoter-GUS analysis of OsCAD2 (pCAD::GUS) in the internode, sheath, and roots revealed that GUS expression was strong in tissues that accumulated high levels of lignin. Furthermore, expression always preceded lignin accumulation, showing the tight correlation between OsCAD2 expression and monolignol biosynthesis. Additionally, expression of pCAD::GUS was well synchronized with that of rice caffeic acid 3-O-methyltransferase (OsCOMT::GUS), suggesting that the two enzymes function cooperatively during monolignol biosynthesis. Co-expression network analysis of eight OsCAD genes further revealed that, among the OsCAD genes, expression of OsCAD2 was most tightly associated with the transcription of lignin biosynthesis-related genes. These results suggest that OsCAD2 is largely responsible for monolignol biosynthesis in rice, which is similar to that indicated for the predominant role of other plant bona fide CAD protein to monolignol biosynthesis.
   enzyme: Cinnamyl alcohol dehydrogenase [Triticum aestivum], encoded by GU563724.1; evidence: PMID 20400532. Note: Cinnamyl alcohol dehydrogenase (CAD) catalyses the final step in the biosynthesis of monolignols. A genome-wide data mining in the wheat EST database revealed another 10 CAD-like homologues, namely TaCAD2 to TaCAD11. A phylogenetic analysis showed that TaCAD1 belonged to the bona fide CAD group involved in lignin synthesis. RNA gel blot analysis revealed only single band for TaCAD1, which was highly expressed in stem, with quite low expression in leaf and undetectable expression in root. Recombinant TaCAD1 protein used coniferyl aldehyde as the most favoured substrate, also showed high efficiencies toward sinapyl and p-coumaryl aldehydes. TaCAD1 was an enzyme being pH-dependent and temperature-sensitive, and showing a typical random catalysing mechanism. At the milky stage of wheat, TaCAD1 mRNA abundance, protein level and enzyme activity in stem tissues were higher in a lodging-resistant cultivar (H4546) than in lodging-sensitive cultivar (C6001). These properties were correlated to the lignin contents and lodging indices of the two cultivars. These data suggest that TaCAD1 is the predominant CAD in wheat stem for lignin biosynthesis and is critical for lodging resistance.
   enzyme: cinnamyl-alcohol dehydrogenase [Arabidopsis thaliana], encoded by AT4G37980; evidence: PMID 14745009. Note: Has cinnamyl alcohol dehydrogenase (CAD) activity, albeit low.
   enzyme: cinnamyl-alcohol dehydrogenase [Arabidopsis thaliana], encoded by AT4G39330
   enzyme: cinnamyl alcohol dehydrogenase [Capsicum annuum], gene not recorded. Note: Cinnamyl alcohol dehydrogenase, this enzyme is predicted to be present in Capsicum annum and the substrates have been isolated.
   enzyme: Cynnamyl-alcohol dehydrogenase [Zea mays], encoded by Zm00001d015618; evidence: PMID 9675900, 22847075. Note: Cinnamyl alcohol dehydrogenase (CAD) catalyzes the conversion of hydroxycinnamyl aldehydes to monolignols, a key step in lignin biosynthesis. A mutation in the gene generates the so called maize Brown-midrib (bm) mutants, which have modified lignin of reddish-brown colour. Both the total lignin content and the structure of the polymer are altered by the mutation. Halpin et al. showed that cinnamyl alcohol dehydrogenase (CAD) activities, protein levels and transcript abundance were all significantly reduced in maize bm1 genotypes. Since CAD2 catalyzes the formation of monolignols, lack of a functional CAD2 in bm1 mutants likely leads to accumulation of hydroxycinnamyl aldehydes, which in turn may trigger feedback inhibitions in multiple rate limiting steps in lignin and its precursor biosynthetic pathways. Under-expression of a large number of pathway genes and transcription factors have been reported in bm1 mutants, likely due to feedback inhibitions as a result of mutation in CAD2.
   enzyme: coniferyl alcohol dehydrogenase [Arabidopsis thaliana], encoded by AtCAD4 (AT3G19450); evidence: PMID 7870825, 14745009
   enzyme: Cynnamyl-alcohol dehydrogenase [Panicum virgatum], encoded by Pavirv00006902m; evidence: PMID 21298014. Note: Cinnamyl alcohol dehydrogenase (CAD) catalyzes the last step in monolignol biosynthesis and genetic evidence indicates CAD deficiency in grasses both decreases overall lignin, alters lignin structure and increases enzymatic recovery of sugars. To ascertain the effect of CAD downregulation in switchgrass, RNA mediated silencing of CAD was induced through Agrobacterium mediated transformation of cv. "Alamo" with an inverted repeat construct containing a fragment derived from the coding sequence of PviCAD2. The resulting primary transformants accumulated less CAD RNA transcript and protein than control transformants and were demonstrated to be stably transformed with between 1 and 5 copies of the T-DNA. CAD activity against coniferaldehyde, and sinapaldehyde in stems of silenced lines was significantly reduced as was overall lignin and cutin. When stained with the lignin and cutin specific stain phloroglucinol-HCl the staining intensity of one line indicated greater incorporation of hydroxycinnamyl aldehydes in the lignin.
   follows step 9
14. (E)-4-coumaroyl-CoA + NADPH + H+ => 4-coumaraldehyde + NADP+ + coenzyme A (EC 1.2.1.44; RXN-1101)
   enzyme: cinnamoyl-CoA reductase [Arabidopsis thaliana], encoded by CCR1 (AT1G15950); evidence: PMID 11430991, 16153410. Note: There are two CCR encoding genes in Arabidopsis. ccr1 is suggested to be involved in lignification process, whereas ccr2 is involved in disease resistance. irx4 plants, which have a mutation in CCR1, have reduced levels of lignin.
   enzyme: Cynnamoyl-CoA reductase [Zea mays], encoded by Zm00001d032152; evidence: PMID 21493812. Note: Cinnamoyl-CoA reductase (CCR), which catalyses the first committed step of the lignin-specific branch of monolignol biosynthesis, was characterized in maize by screening a Mu insertional mutant collection. In this mutant, CCR1 gene expression is reduced to 31% of the residual wild-type level. Lignin analysis revealed a slight decrease in lignin content and significant changes in lignin structure. p-Hydroxyphenyl units were strongly decreased and the syringyl/guaiacyl ratio was slightly increased. At the cellular level, alterations in lignin deposition were mainly observed in the walls of the sclerenchymatic fibre cells surrounding the vascular bundles. These cell walls showed little to no staining with phloroglucinol. These histochemical changes were accompanied by an increase in sclerenchyma surface area and an alteration in cell shape. In keeping with this cell type-specific phenotype, transcriptomics performed at an early stage of plant development revealed the down-regulation of genes specifically associated with fibre wall formation.
   enzyme: cinnamoyl-CoA reductase [Lolium perenne], encoded by AY061888; evidence: PMID 20952635. Note: A candidate cinnamoyl CoA-reductase (CCR) was identified in perennial ryegrass (Lolium perenne) with an in planta spatio-temporal expression pattern that correlate well with the developmental profile of lignin deposition. Downregulation of CCR1 using an RNA interference-mediated silencing strategy caused dramatic changes in lignin level and composition in transgenic perennial ryegrass plants grown under both glasshouse and field conditions. In CCR1-deficient perennial ryegrass plants, metabolic profiling indicates the redirection of intermediates both within and beyond the core phenylpropanoid pathway. Field-grown CCR1-deficient perennial ryegrass plants showed enhanced digestibility without obvious detrimental effects on either plant fitness or biomass production.
   enzyme: Cinnamoyl-CoA reductase [Ginkgo biloba], encoded by HQ901358.1. Note: Cinnamoyl-CoA reductase (CCR) catalyzes key steps in the biosynthesis of monolignols, which serve as building blocks in the formation of plant lignin. The full-length cDNA of Ginkgo biloba CCR is 1178 bp and contains a 972 bp open reading frame (ORF) encoding a 323 amino acid protein. The deduced GbCCR protein showed high identities with other plant CCRs, and had closer relationship with Picea abies, sharing 56.3% homology. They both contain a common signature which is thought to be involved in the catalytic site of CCR. Southern blot analysis indicated that GbCCR belonged to a multi-gene family. The expression analysis by quantitative real-time polymerase chain reaction (QRT-PCR) showed that GbCCR was seen in a tissue specific manner in Ginkgo biloba; it had the highest expression in injured stems, and a high expression in four years old stems, while it had the lowest in endosperm. QRT-PCR analysis showed that GbCCR activity correlated with changes in transcription level of the GbCCR gene, and GbCCR activity was also positively correlated with total lignin accumulation in developments of Ginkgo stem.
   follows step 1
15. 4-coumaraldehyde + NADPH + H+ => 4-coumaryl alcohol + NADP+ (EC 1.1.1.195; RXN-1102)
   enzyme: Cynnamyl-alcohol dehydrogenase [Nicotiana attenuata], encoded by JQ004402.1, JN997447.1; evidence: PMID 22645069. Note: Silencing two CINNAMYL ALCOHOL DEHYDROGENASE (CAD) genes (JN997447.1, JQ004402.1) in Nicotiana attenuata produced plants (ir-CAD) with thin, red-pigmented stems, low CAD and sinapyl alcohol dehydrogenase activity, low lignin contents, and rubbery, structurally unstable stems when grown in the glasshouse (GH). However, when planted into their native desert habitat, ir-CAD plants produced robust stems that survived wind storms as well as the wild-type plants. Despite efficient silencing of NaCAD transcripts and enzymatic activity, field-grown ir-CAD plants had delayed and restricted spread of red stem pigmentation, a color change reflecting blocked lignification by CAD silencing, and attained wild-type-comparable total lignin contents. The rubbery GH phenotype was largely restored when field-grown ir-CAD plants were protected from wind, herbivore attack, and ultraviolet B exposure and grown in restricted rooting volumes; conversely, it was lost when ir-CAD plants were experimentally exposed to wind, ultraviolet B, and grown in large pots in growth chambers. Transcript and liquid chromatography-electrospray ionization-time-of-flight analysis revealed that these environmental stresses enhanced the accumulation of various phenylpropanoids in stems of field-grown plants; gas chromatography-mass spectrometry and nuclear magnetic resonance analysis revealed that the lignin of field-grown ir-CAD plants had GH-grown comparable levels of sinapaldehyde and syringaldehyde cross-linked into their lignins. Additionally, field-grown ir-CAD plants had short, thick stems with normal xylem element traits, which collectively enabled field-grown ir-CAD plants to compensate for the structural deficiencies associated with CAD silencing.
   enzyme: coumaryl alcohol dehydrogenase [Arabidopsis thaliana], encoded by AtCAD5 (AT4G34230); evidence: PMID 14745009, 1643282
   enzyme: Cynnamyl-alcohol dehydrogenase [Brachypodium distachyon], encoded by XM_003570926; evidence: PMID 23078216. Note: It is known that the down-regulation of CAD often induces a reddish coloration of lignified tissues. After screening a chemically induced population of Brachypodium distachyon mutants (Bd21-3 background) for red culm coloration, two mutants (Bd4179 and Bd7591), with mutations in the BdCAD1 gene, were found. The mature stems of these mutants displayed reduced CAD activity and lower lignin content. Their lignins were enriched in 8-O-4- and 4-O-5-coupled sinapaldehyde units, as well as resistant inter-unit bonds and free phenolic groups. By contrast, there was no increase in coniferaldehyde end groups. Moreover, the amount of sinapic acid ester-linked to cell walls was measured for the first time in a lignin-related CAD grass mutant. Functional complementation of the Bd4179 mutant with the wild-type BdCAD1 allele restored the wild-type phenotype and lignification. Saccharification assays revealed that Bd4179 and Bd7591 lines were more susceptible to enzymatic hydrolysis than wild-type plants. Thus, BdCAD1 would be involved in lignification of Brachypodium. In particular, a single nucleotide change in BdCAD1 reduces the lignin level and increases the degree of branching of lignins through incorporation of sinapaldehyde. These changes make saccharification of cells walls pre-treated with alkaline easier without compromising plant growth.
   enzyme: Cynnamyl-alcohol dehydrogenase [Eriobotrya japonica], encoded by EF685346.1; evidence: PMID 18273642. Note: The ripening fruit of two loquat (Eriobotrya japonica Lindl.) cultivars with different levels of lignin accumulation provide an intriguing example of lignification in flesh tissue. Increase in firmness as a result of lignification in ripening red-fleshed Luoyangqing (LYQ) fruit was confirmed, whereas white-fleshed Baisha (BS) fruit softened without lignification. Six cDNAs associated with the lignification pathway, were cloned from flesh tissue of LYQ fruit. Expression profiles of the six corresponding genes differed greatly in different tissues, and during fruit development and ripening in both LYQ and BS cultivars. Cinnamyl alcohol dehydrogenase (CAD) and peroxidase (POD) enzyme activities and the expression of EjCAD1 and EjPOD genes were most closely associated temporally with lignification of loquat flesh tissue. Levels of EjCAD1 transcripts were particularly aligned with changes in lignification during ripening as modified either by ethylene treatment or low temperature conditioning. In addition, EjCAD1 expression was stimulated by low temperature and may contribute to low temperature injury in the fruit.
   enzyme: cinnamyl-alcohol dehydrogenase [Arabidopsis thaliana], encoded by AT4G37990; evidence: PMID 11038530. Note: The Arabidopsis enzyme (encoded by ELI3-2, At4G37990) was expressed in E. coli. The recombinant enzyme was assayed in vitro. The best substrate was 2-methoxybenzaldehyde, followed by 3-methoxybenzaldehyde, salicylaldehyde, and benzaldehyde. Low but measurable activity was detected for cinnamaldehyde, 4-coumaraldehyde, coniferaldehyde, and sinapaldehyde. Despite of sequence similarity with mannitol dehydrogenase, the Arabidopsis enzyme had no activity towards mannitol. The enzyme had an absolute requirement for NADPH as cofactor; NADH could not substitute for NADPH.
   enzyme: cinnamyl-alcohol dehydrogenase [Arabidopsis thaliana], encoded by AT2G21890, AT2G21730; evidence: PMID 14745009. Note: Has low cinnamyl alcohol dehydrogenase (CAD) activity, compared to AtCAD4 and AtCAD5.
   enzyme: Cinnamyl alcohol dehydrogenase [Triticum aestivum], encoded by GU563724.1; evidence: PMID 20400532. Note: Cinnamyl alcohol dehydrogenase (CAD) catalyses the final step in the biosynthesis of monolignols. A genome-wide data mining in the wheat EST database revealed another 10 CAD-like homologues, namely TaCAD2 to TaCAD11. A phylogenetic analysis showed that TaCAD1 belonged to the bona fide CAD group involved in lignin synthesis. RNA gel blot analysis revealed only single band for TaCAD1, which was highly expressed in stem, with quite low expression in leaf and undetectable expression in root. Recombinant TaCAD1 protein used coniferyl aldehyde as the most favoured substrate, also showed high efficiencies toward sinapyl and p-coumaryl aldehydes. TaCAD1 was an enzyme being pH-dependent and temperature-sensitive, and showing a typical random catalysing mechanism. At the milky stage of wheat, TaCAD1 mRNA abundance, protein level and enzyme activity in stem tissues were higher in a lodging-resistant cultivar (H4546) than in lodging-sensitive cultivar (C6001). These properties were correlated to the lignin contents and lodging indices of the two cultivars. These data suggest that TaCAD1 is the predominant CAD in wheat stem for lignin biosynthesis and is critical for lodging resistance.
   enzyme: cinnamyl-alcohol dehydrogenase [Arabidopsis thaliana], encoded by AT4G37980; evidence: PMID 14745009. Note: Has cinnamyl alcohol dehydrogenase (CAD) activity, albeit low.
   enzyme: coumaryl alcohol dehydrogenase [Arabidopsis thaliana], encoded by AtCAD4 (AT3G19450); evidence: PMID 7870825, 14745009

Genes (57): LE4CL-1, 4CL5, Sb04g005210, LOC_Os02g08100.1, 4CL2, 4CL1, Pavirv00037939m, 4CL3, CNL, HQT, AT5G48930, HCT, C3H1, REF8, CYP98A35, HCT1b, HCT1a, POPTR_0006s03180, CYP98A36, EF121452, G-27147, ROMT-15, CCoAOMT1, CAMT_MEDSA, CCoAOMT, AT1G67990, AT4G26220, Lus10019841.g, CCR1, Pavirv00069033m, HQ901358, POPTR_0005s11950, FAH1, AF139532, M63853, AF033538, Pavirv00050859m, OMT1, JQ004402, AtCAD5, AT4G37990, AT2G21890, LOC_Os02g09490, GU563724, SAD, AT4G37980, JN997447, Pavirv00006902m, AT2G21730, Sb04g005950, EF685346, AT4G39330, Zm00001d015618, AtCAD4, Zm00001d032152, AY061888, XM_003570926
